Caption: Schematic presentation of pathways for arginine catabolism and polyamine biosynthesis. Only key compounds and genes in the ADC pathway and polyamine biosynthesis are shown. The catabolic genes between putrescine and glutamate have not been identified. Solid and broken arrows represent biosynthetic and catabolic pathways, respectively. ADI, arginine deiminase; AST, arginine succinyltransferase; AOD, arginine oxidase; TCA, tricarboxylic acid. The speA, speB, speC, and speE genes encode biosynthetic arginine decarboxylase, agmatine ureidohydrolase, ornithine decarboxylase, and spermidine synthase, respectively (). The aguAB genes encode agmatine deiminase and N-carbamoylputrescine amidohydrolase, as characterized in this study, and the catabolic glutamate dehydrogenase is encoded by gdhB ().
Paper: Molecular Characterization and Regulation of the aguBA Operon, Responsible for Agmatine Utilization in Pseudomonas aeruginosa PAO1. Yuji Nakada, et al. J Bacteriol. 2001 Nov;183(22):6517-6524. PMC95480, F1
Pathway figure: Schematic presentation of pathways for arginine catabolism and polyamine biosynthesis
